Reaction: H(+) [side 1] + ADP [side 1] + 1,2-dihexadecanoyl-sn-glycero-3-phospho-(1'-sn-glycerol-3'-phosphate) [side 2] + phosphate [side 1] = ATP [side 1] + 1,2-dihexadecanoyl-sn-glycero-3-phospho-(1'-sn-glycerol-3'-phosphate) [side 1] + H2O [side 1]
Mass and charge balanced. Transport between compartments.
Compounds:
- H(+) (MNXM1; mnx:PROTON), H, charge 1, SMILES [H+]
- ADP (MNXM40333; chebi:456216), C10H12N5O10P2, charge -3, SMILES NC1=NC=NC2=C1N=CN2[C@@H]1O[C@H](COP(=O)([O-])OP(=O)([O-])[O-])[C@@H](O)[C@H]1O
- 1,2-dihexadecanoyl-sn-glycero-3-phospho-(1'-sn-glycerol-3'-phosphate) (MNXM734045; chebi:136773), C38H76O13P2, charge 0, SMILES CCCCCCCCCCCCCCCC(=O)OC[C@H](COP(=O)(O)OC[C@@H](O)COP(=O)(O)O)OC(=O)CCCCCCCCCCCCCCC
- phosphate (MNXM9; chebi:43474), HO4P, charge -2, SMILES [H]OP(=O)([O-])[O-]
- ATP (MNXM3; chebi:30616), C10H12N5O13P3, charge -4, SMILES NC1=NC=NC2=C1N=CN2[C@@H]1O[C@H](COP(=O)([O-])OP(=O)([O-])OP(=O)([O-])[O-])[C@@H](O)[C@H]1O
- H2O (WATER; mnx:WATER), H2O, charge 0, SMILES [H]O[H]

The same reaction in each source database:
- ModelSEED: H2O [inside] + ATP [inside] + 1,2-dipalmitoyl-phosphatidylglycerol-phosphate [inside] = ADP [inside] + Phosphate [inside] + H+ [inside] + 1,2-dipalmitoyl-phosphatidylglycerol-phosphate [outside]

Names: Mg2+-ATPase; 3.6.3.1-RXN.ce.metaexp.CPD-12821_CPD-12821; ATP phosphohydrolase (phospholipid-flipping); aminophospholipid-transporting ATPase; flippase; phospholipid-translocating ATPase
EC numbers: 3.6.3.1 (Transferred entry: 7.6.2.1)
Source identifiers: ModelSEED rxn18204
MetaNetX MNXR174531
